Enzyme: D-alanine---(R)-lactate ligase
EC 6.1.2.1
Class: Ligases > Forming carbon-oxygen bonds > acid-alcohol ligases (ester synthases)
Systematic name: D-alanine:(R)-lactate ligase (ADP-forming)
Also called: VanA; VanB; VanD

Reaction:
  D-alanine + (R)-lactate + ATP = D-alanyl-(R)-lactate + ADP + phosphate

Reactions in KEGG:
  D-Alanine + (R)-Lactate + ATP <=> D-Alanyl-(R)-lactate + ADP + Orthophosphate (R09588)

Substrates:
  D-alanine; (R)-lactate; ATP

Products:
  D-alanyl-(R)-lactate; ADP; phosphate

Comment:
  The product of this enzyme, the depsipeptide D-alanyl-(R)-lactate, can be incorporated into the peptidoglycan pentapeptide instead of the usual D-alanyl-D-alanine dipeptide, which is formed by EC 6.3.2.4, D-alanine---D-alanine ligase. The resulting peptidoglycan does not bind the glycopeptide antibiotics vancomycin and teicoplanin, conferring resistance on the bacteria.

Orthologs:
  D-alanine---(R)-lactate ligase (vanB, vanA, K15739)

History:
  EC 6.1.2.1 created 2010

References:
  Bugg TD et al. Molecular basis for vancomycin resistance in Enterococcus faecium BM4147: biosynthesis of a depsipeptide peptidoglycan precursor by vancomycin resistance proteins VanH and VanA. Biochemistry 30:10408-15 (1991) PMID:1931965
  Meziane-Cherif D et al. Purification and characterization of the VanB ligase associated with type B vancomycin resistance in Enterococcus faecalis V583. FEBS Lett 354:140-2 (1994) PMID:7957913
  Perichon B et al. VanD-type glycopeptide-resistant Enterococcus faecium BM4339. Antimicrob Agents Chemother 41:2016-8 (1997) PMID:9303405
